Text mining of the figure suggests these Homo sapiens genes: MTR, STS, NEU1

Caption: NVN for Putative CHS-Mediated (CHS4) Medicarpin Biosynthesis.Nodes in the network resemble individual genes, and the connecting edges represent coexpressed links. The coloration of nodes and edges is explained in . The different steps in the medicarpin biosynthetic pathway are indicated in different colors according to the pathway structure on the left. The P450-related genes indicated in gold could encode the missing DMID step in the pathway. The interactive networks can be found at http://aranet.mpimp-golm.mpg.de/medinet/m15662. The expression profile for CHS4 is indicated above the network. See for acronym annotations.
Paper: PlaNet: Combined Sequence and Expression Comparisons across Plant Networks Derived from Seven Species. Marek Mutwil, et al. Plant Cell. 2011 Mar;23(3):895-910. PMC3082271, F5
Pathway figure: NVN for Putative CHS-Mediated (CHS4) Medicarpin Biosynthesis.Nodes in the network resemble individual genes, and the connecting edges represent coexpressed links
